# GGCT
Organism: Homo sapiens

Complexes listed under this subunit:
GGCT x2 [PDB; PDB:2i5t, PDB:2pn7, PDB:3cry, PDB:2q53, PDB:2rbh]